PSMA2: pathway-derived functional interactions
Reactome functional interaction network. Organism: Homo sapiens.

PSMA2 acts on [catalysis] AMER1, ANAPC1, ANAPC10, ANAPC11, ANAPC15, ANAPC16, ANAPC2, ANAPC4, ANAPC5, ANAPC7, APC, APOBEC3G, AURKA, AURKB, AXIN1, AXIN2, BIRC2, BIRC3, BTRC, BUB1B, BUB3, CCDC22, CCND1, CCNE1, CCNE2, CD4, CD40, CD40LG, CDC16, CDC20, CDC23, CDC25A, CDC26, CDC27, CDC6, CDK1, CDK2, CDKN1A, CDKN1B, CFTR, CKS1B, COMMD1, COP1, CRY1, CRY2, CSNK1A1, CTNNB1, CUL1, CUL2, CUL3, CUL5, DVL1, DVL2, DVL3, EGLN1, EGLN3, ELOB, ELOC, EPAS1, FBXL7, FBXO5, FZR1, GLI1, GLI2, GLI3, GMNN, GSK3B, GTSE1, HECW1, HIF1A, HIF3A, HIVEP3, HNRNPD, ITCH, KLHL12, LIMD1, LTA, LTB, LTBR, MAD2L1, MAP3K14, MAPK6, NF1, NFE2L2, NFKB1, NFKB2, NFKBIA, NFKBIB, NFKBIE, NOTCH4, NUMB, OAZ1, OAZ2, OAZ3, ODC1, ORC1, PAK2, PER1, PER2, PLK1, PRICKLE1, PTEN, PTTG1, RB1, RBX1, REL, RELA, RELB, RNF146, ROBO3, RPS27A, RUNX2, RUNX3, SHH, SKP1, SKP2, SMURF2, SPOP, SPRED1, SUFU, TNF, TNFRSF11A, TNFRSF12A, TNFRSF13C, TNFRSF1B, TNFSF11, TNFSF12, TNFSF13B, TNFSF14, TNKS, TNKS2, TP53, TP73, TRAF2, TRAF3, UBA52, UBB, UBC, UBE2C, UBE2D1, UBE2E1, UBE2S, UBXN7, VHL, WWP1, ZSWIM8.
PSMA2 is acted on by [expression control] TAF1.
PSMA2 is functionally linked, without direction, to [same complex, shared input] ADRM1, NEDD8, NUB1, POMP, PSMA1, PSMA3, PSMA4, PSMA5, PSMA6, PSMA7, PSMA8, PSMB1, PSMB10, PSMB11, PSMB2, PSMB3, PSMB4, PSMB5, PSMB6, PSMB7, PSMB8, PSMB9, PSMC1, PSMC2, PSMC3, PSMC4, PSMC5, PSMC6, PSMD1, PSMD11, PSMD12, PSMD13, PSMD14, PSMD2, PSMD3, PSMD6, PSMD7, PSMD8, PSME1, PSME2, PSME3, PSME4, PSMF1, PSMG1, PSMG2, PSMG3, PSMG4, RIPPLY2, SEM1, TBX6, UBD, UCHL5, USP14.
PSMA2 is functionally linked, without direction, to [shared input] PAAF1, PSMD10, PSMD4, PSMD5.